Text mining of the figure suggests these Homo sapiens genes: BAD, BAX, XIAP

Caption: Intrinsic and ER pathways of apoptosis. The intrinsic pathway of apoptosis activated by various stimuli, leads to a down-regulation of anti-apoptotic BCL-2 family members, allowing pro-apoptotic members to perturb the mitochondria. Cytochrome c release from the mitochondria leads to APAF-1 and pro-caspase-9 recruitment forming the apoptosome; caspase-9 is then activated, cleaving downstream targets, such as executioner caspase-3 and -7. The ER stress pathway induces the activation of caspase-2 or -4, leading to caspase-12 activation, which then activates the intrinsic pathway of apoptosis
Paper: CASPASE CONTROL: PROTAGONISTS OF CANCER CELL APOPTOSIS. M.V. Fiandalo, et al. Exp Oncol. ;34(3):165-175. PMC3721730, Fig. 1
Pathway figure: Intrinsic and ER pathways of apoptosis
